Ortholog: adipolin
KEGG ortholog K21410
Symbol: C1QTNF12, FAM132A

Functional classification:
- KEGG Orthology (KO) > Brite Hierarchies > Protein families: signaling and cellular processes > Domain-containing proteins not elsewhere classified
- Domain-containing proteins not elsewhere classified > C1q domain-containing proteins > CBLN / gliacolin group proteins

Genes in model organisms:
- Homo sapiens (human): C1QTNF12
- Mus musculus (house mouse): C1qtnf12
- Rattus norvegicus (rat): C1qtnf12
- Danio rerio (zebrafish): c1qtnf12

References:
- Enomoto T et al. Adipolin/C1qdc2/CTRP12 protein functions as an adipokine that improves glucose metabolism. J Biol Chem 286:34552-8 (2011) PMID:21849507
